Pathway figure: Posttranslational Modification of Waxy to Genetically Improve Starch Quality in Rice Grain
Paper: Posttranslational Modification of Waxy to Genetically Improve Starch Quality in Rice Grain. Tosin Victor Adegoke, et al. Int J Mol Sci. 2021 May;22(9):4845. PMC8124582, F2
Possible Homo sapiens genes, matched automatically to the figure's text: PGM1, PGM2, FBP1, UTP4

Caption: “Main pathway of starch biosynthesis including sucrose synthesis, sucrose degradation and starch synthesis in rice” []. “FBP1, fructose-1,6-bisphophatase1; PGM, phosphoglucomutase; AGPase, ADP-glucose pryophosphorylase; PPi, pyrophosphate” []. For both gel consistency and amylose content, waxy (GBSSI, marked with a green star) serves as a vital/critical gene, but it has a minor influence on the temperature of gelatinization. The amylose and amylopectin circled in red color are very important in starch modification. Source: Sun et al. [].
